Ligand: β-D-hydroxybutyric acid
Type: metabolite

Targets:
- HCA2 receptor [HCAR2] (agonist, full agonist; pEC50 3.1; human; PMID 15929991)
- HCA2 receptor [Hcar2] (agonist, full agonist; pEC50 3.5; mouse; PMID 15929991)